# aquaporin-1
KEGG ortholog K09864
Symbol: AQP1

Pathways
Renin secretion (map04924)
Proximal tubule bicarbonate reclamation (map04964)
Bile secretion (map04976)

Functional classification
KEGG Orthology (KO) > Brite Hierarchies > Protein families: signaling and cellular processes > Transporters
KEGG Orthology (KO) > Brite Hierarchies > Protein families: signaling and cellular processes > Exosome
Transporters > Other transporters > Aquaporins and small neutral solute transporters > Aquaporins
Exosome > Exosomal proteins > Exosomal proteins of other body fluids (saliva and urine)

Genes in model organisms
Homo sapiens (human): AQP1
Mus musculus (house mouse): Aqp1
Rattus norvegicus (rat): Aqp1
Danio rerio (zebrafish): aqp1a.1, aqp1a.2

Cross-references
GO: 0015250
TC: 1.A.8.8

References
Higa K et al. Molecular cloning and expression of aquaporin 1 [correction of aquapolin 1] (AQP1) in dog kidney and erythroblasts. Biochim Biophys Acta 1463:374-82 (2000) doi:10.1016/s0005-2736(99)00218-7
Ishibashi K et al. Aquaporin water channels in mammals. Clin Exp Nephrol 13:107-17 (2009) doi:10.1007/s10157-008-0118-6
